Category: Grand Mal Status Epilepticus
Organism: Homo sapiens
Source: DisGeNet, disease

Members (67):
ABCC2, ANK3, AQP4, ATP2A2, BDNF, BECN1, CASP1, CASP3, CASP8, CAT, CCL2, CCL3, CCR10, CCR2, CCR3, CCR7, CCR8, CCR9, CD40, CDH2, CNR1, CRH, DMD, EIF2AK2, EIF2AK3, EIF2S1, EPO, FOS, GAP43, GDNF, GRIA2, GRM1, GRM5, HMOX1, HSPB1, IL1RN, JUN, JUNB, JUND, KCNK5, KCNMA1, LAMP2, MEF2C, NGF, NOS1, NOS2, NTF3, NTRK2, NTRK3, PDXK
PNPO, PTGS2, PTK2B, RET, SCN8A, SLC12A5, SLC8A1, SLC8A3, SNTA1, SRC, SSTR1, SSTR2, SSTR3, SSTR4, SSTR5, TNF, VEGFA